Lysine biosynthesis in Saccharomyces cerevisiae S288C
Subsystem of Dikicioglu2018 - Genome-scale metabolic model of Saccharomyces cerevisiae including comprehensive iron metabolism network (BioModels MODEL1709260000), a genome-scale metabolic model of Saccharomyces cerevisiae S288C. It holds 10 reactions and 11 genes.
The model assigns no subsystems; reactions are grouped by the KEGG pathway of their KEGG reaction, so a group may be only a fragment of its pathway.

1. 2-aminoadipate transaminase
   2-oxoadipic acid + L-glutamate ⇌ 2-oxoglutarate + L-2-aminoadipate  (cytoplasm)
   Genes: YER152C or ARO8 [YGL202W] or BNA3 [YJL060W]
   Evidence: PMID 10714900, 19342587

2. aspartate kinase
   ATP + L-aspartate → 4-phospho-L-aspartate + ADP  (cytoplasm)
   Genes: HOM3 [YER052C]
   Evidence: PMID 9315655

3. aspartate-semialdehyde dehydrogenase
   4-phospho-L-aspartate + H+ + NADPH → L-aspartate 4-semialdehyde + NADP(+) + phosphate  (cytoplasm)
   Genes: HOM2 [YDR158W]
   Evidence: PMID 2570346

4. homoserine dehydrogenase (NADH)
   H+ + L-aspartate 4-semialdehyde + NADH → L-homoserine + NAD  (cytoplasm)
   Genes: HOM6 [YJR139C]
   Evidence: PMID 8500624, 11341914

5. homoserine dehydrogenase (NADP)
   H+ + L-aspartate 4-semialdehyde + NADPH → L-homoserine + NADP(+)  (cytoplasm)
   Genes: HOM6 [YJR139C]
   Evidence: PMID 8500624

6. homocitrate synthase
   2-oxoglutarate + acetyl-CoA + H2O → CoA + H+ + homocitrate  (nucleus)
   Genes: LYS21 [YDL131W] or LYS20 [YDL182W]

7. saccharopine dehydrogenase (NADP, L-glutamate forming)
   H+ + L-allysine + L-glutamate + NADPH → H2O + L-saccharopine + NADP(+)  (cytoplasm)
   Genes: LYS9 [YNR050C]
   Evidence: PMID 3123231

8. saccharopine dehydrogenase (NAD, L-lysine forming)
   H2O + L-saccharopine + NAD → 2-oxoglutarate + H+ + L-lysine + NADH  (cytoplasm)
   Genes: LYS1 [YIR034C]
   Evidence: PMID 3928261

9. 2-methylcitrate dehydratase
   homocitrate + 1e-14 Fe4S4 for other holoproteins ⇌ but-1-ene-1,2,4-tricarboxylic acid + H2O + 1e-14 Fe4S4 for other holoproteins  (mitochondrion)
   Genes: LYS4 [YDR234W]
   Evidence: PMID 5908136

10. homoacontinate hydratase
   but-1-ene-1,2,4-tricarboxylic acid + H2O + 1e-17 Fe4S4 for other holoproteins ⇌ homoisocitrate + 1e-17 Fe4S4 for other holoproteins  (mitochondrion)
   Genes: LYS4 [YDR234W]
   Evidence: PMID 2507177

Genes: YER152C, ARO8, BNA3, LYS4, HOM3, HOM2, LYS21, LYS20, HOM6, LYS1, LYS9